Pathway figure: Negative regulation of microglial activation in primary microglia
Paper: 14-3-3 proteins negatively regulate microglial activation via inhibition of the NF-κB pathway. William J. Stone, et al. J Neurochem. 2025 Sep;169(9). PMC12435920, F9
Automatic matches of the figure's words to Homo sapiens gene names (unchecked): YWHAQ, TLR4, IKBKG, CHUK, IKBKB, IRF6, IKBKE, TBK1, NFKB1, CD40, ARHGEF7, ASCC1, H3P40, RELA, SYT1, GORASP1, WNK1, REL

Caption: 14-3-3 proteins sequester IKKβ under resting conditions, preventing NF-κB pathway activation in the absence of pro-inflammatory signals, such as LPS. LPS exposure promotes the dissociation of the 14-3-3/IKKβ complex to allow activation of the kinase activity of IKKβ. IKKβ phosphorylates IκBα, leading to accelerated degradation of IκBα. Loss of IκBα allows the release and nuclear translocation of the NF-κB p65 subunit in order to induce pro-inflammatory gene transcription. Transient increases in 14-3-3 protein levels induced by LPS ultimately reestablishes the 14-3-3/IKKβ interaction to return microglia to baseline resting state. Created in BioRender. Stone, W. (2025) https://BioRender.com/8rw7v7t
